Reaction catalysed:
- L-histidyl-[protein] + phosphoenolpyruvate = N(pros)-phospho-L-histidyl-[protein] + pyruvate
Rhea reactions: L-histidyl-[protein] + phosphoenolpyruvate = N(pros)-phospho-L-histidyl-[protein] + pyruvate (RHEA:23880)
Cofactors recorded on its proteins: Mg(2+) (51)

Swiss-Prot proteins (51 in 47 organisms):
- Bacillus sp. (strain S): ptsI (O83018)
- Bacillus subtilis (strain 168): ptsI (P08838)
- Borreliella burgdorferi (strain ATCC 35210 / DSM 4680 / CIP 102532 / B31) (Borrelia burgdorferi): ptsI (O51508)
- Buchnera aphidicola subsp. Acyrthosiphon pisum (strain APS) (Acyrthosiphon pisum symbiotic bacterium): ptsI (Q9WXI6)
- Buchnera aphidicola subsp. Baizongia pistaciae (strain Bp): ptsI (Q89B04)
- Buchnera aphidicola subsp. Schizaphis graminum (strain Sg): ptsI (Q8KA50)
- Chlamydia muridarum (strain MoPn / Nigg): ptsI (Q9PK57)
- Chlamydia pneumoniae (Chlamydophila pneumoniae): ptsI (Q9Z9E3)
- Chlamydia trachomatis serovar D (strain ATCC VR-885 / DSM 19411 / UW-3/Cx): ptsI (O84340)
- Cupriavidus necator (strain ATCC 17699 / DSM 428 / KCTC 22496 / NCIMB 10442 / H16 / Stanier 337) (Ralstonia eutropha): phbI (P23536)
- Enterococcus faecalis (strain ATCC 700802 / V583): ptsI (P23530)
- Escherichia coli (strain K12): ptsP (P37177), ptsI (P08839), fryA (P77439), ptsA (P32670)
- Escherichia coli O157:H7: fryA (Q8XBQ8)
- Escherichia coli O6:H1 (strain CFT073 / ATCC 700928 / UPEC): fryA (Q8FFD8)
- Geobacillus stearothermophilus (Bacillus stearothermophilus): ptsI (P42014)
- Haemophilus influenzae (strain ATCC 51907 / DSM 11121 / KW20 / Rd): ptsI (P43922)
- Halalkalibacterium halodurans (strain ATCC BAA-125 / DSM 18197 / FERM 7344 / JCM 9153 / C-125) (Bacillus halodurans): ptsI (Q9K8D3)
- Haloferax volcanii (strain ATCC 29605 / DSM 3757 / JCM 8879 / NBRC 14742 / NCIMB 2012 / VKM B-1768 / DS2) (Halobacterium volcanii): ptsI (D4GYE2)
- Lactococcus lactis subsp. cremoris (Streptococcus cremoris): ptsI (Q9ZAD8)
- Lactococcus lactis subsp. lactis (strain IL1403) (Streptococcus lactis): ptsI (Q9CJ82)
- Latilactobacillus sakei (Lactobacillus sakei): ptsI (O07126)
- Listeria innocua serovar 6a (strain ATCC BAA-680 / CLIP 11262): ptsI (Q92D19)
- Listeria monocytogenes serovar 1/2a (strain ATCC BAA-679 / EGD-e): ptsI (O31149)
- Lysinibacillus sphaericus (Bacillus sphaericus): ptsI (Q84F83)
- Mycoplasma capricolum subsp. capricolum (strain California kid / ATCC 27343 / NCTC 10154): ptsI (P45617)
- Mycoplasmoides genitalium (strain ATCC 33530 / DSM 19775 / NCTC 10195 / G37) (Mycoplasma genitalium): ptsI (P47668)
- Mycoplasmoides pneumoniae (strain ATCC 29342 / M129 / Subtype 1) (Mycoplasma pneumoniae): ptsI (P75168)
- Priestia megaterium (Bacillus megaterium): ptsI (O69251)
- Rhodobacter capsulatus (Rhodopseudomonas capsulata): fruB(HI) (P23388)
- Salmonella typhi: ptsI (P0A250)
- Salmonella typhimurium (strain LT2 / SGSC1412 / ATCC 700720): ptsP (P37178), ptsI (P0A249)
- Shigella flexneri: fryA (Q83QP3)
- Staphylococcus aureus: ptsI (P51183)
- Staphylococcus aureus (strain COL): ptsI (Q5HH01)
- Staphylococcus aureus (strain MRSA252): ptsI (Q6GI01)
- Staphylococcus aureus (strain MSSA476): SAS1019 (Q6GAD0)
- Staphylococcus aureus (strain MW2): ptsI (Q8NX83)
- Staphylococcus aureus (strain Mu50 / ATCC 700699): ptsI (Q931U2)
- Staphylococcus aureus (strain N315): ptsI (Q99V14)
- Staphylococcus carnosus (strain TM300): ptsI (P23533)
- Staphylococcus epidermidis (strain ATCC 12228 / FDA PCI 1200): ptsI (Q8CT19)
- Staphylococcus epidermidis (strain ATCC 35984 / DSM 28319 / BCRC 17069 / CCUG 31568 / BM 3577 / RP62A): ptsI (Q5HQ85)
- Streptococcus equinus (Streptococcus bovis): ptsI (Q9WXK9)
- Streptococcus mutans serotype c (strain ATCC 700610 / UA159): ptsI (P45595)
- Streptococcus salivarius: ptsI (P30299)
- Streptomyces coelicolor (strain ATCC BAA-471 / A3(2) / M145): ptsI (Q9KZP1)
- Xanthomonas campestris pv. campestris (strain ATCC 33913 / DSM 3586 / NCPPB 528 / LMG 568 / P 25): fruB (P45597)

This is EC 2.7.3.9, phosphoenolpyruvate--protein phosphotransferase.
Other names: enzyme I of the phosphotransferase system; phosphoenolpyruvate--protein phosphatase; phosphoenolpyruvate sugar phosphotransferase enzyme I; phosphopyruvate--protein factor phosphotransferase; phosphopyruvate--protein phosphotransferase; sugar--PEP phosphotransferase enzyme I
Class: Transferases (EC 2.-.-.-) > Transferring phosphorus-containing groups (EC 2.7.-.-) > Phosphotransferases with a nitrogenous group as acceptor (EC 2.7.3.-)
Comments:
- Acts only on histidine residues in specific phosphocarrier proteins of low molecular mass (9.5 kDa) involved in bacterial sugar transport.
- A similar reaction where the protein is the enzyme EC 2.7.9.2 is part of the mechanism of that enzyme.
